Proposed mechanism of an inflammatory response in differentiating or differentiated 3T3-L1 adipocytes triggered by LPS, LCB or LCB-RM
Fungal-like particles and macrophage-conditioned medium are inflammatory elicitors for 3T3-L1 adipocytes. Chanawee Jakkawanpitak, et al. Sci Rep. 2020;10:9437. PMC7287055, F8

A proposed mechanism of an inflammatory response in differentiating or differentiated 3T3-L1 adipocytes triggered by LPS, LCB or LCB-RM. Fungal-like particles namely LCB was created from laminarin and polystyrene beads. LCB binds to a specific, unidentified surface receptor on adipocytes. The receptor subsequently triggers a downstream signaling pathway, leading to the activation of the IKK complex, which consists of IKKα, IKKβ and IKKγ/NEMO subunits. The activation of the IKK complex can be inhibited by SC-514, a specific inhibitor of the IKKβ subunit. The activated IKK complex phosphorylates the IκBα protein, which forms a complex with NF-κB, a heterodimer of p50 (NF-κB1) and p65 (RelA) subunits. Phosphorylated IκBα is targeted for destruction by the 26S proteasome complex, causing the release and nuclear translocation of NF-κB. NF-κB promotes transcription and production of inflammatory cytokines, leading to inflammation of adipose tissue.

Text mining of the figure suggests these Homo sapiens genes: NFKBIA, CHUK, IKBKG, IKBKB, IRF6, TLR4, NFKB1, NFKB2, REL, RELA, RELB, IL6, CCL2
